Organism: Homo sapiens
Source: CORUM
Cell line: Escherichia coli
Purification: anti tag coimmunoprecipitation; surface plasmon resonance
Reference: PMID 18650437

Subunits (2):
- LYRM4 (LYR motif containing 4): LYR motif-containing protein 4
- NFS1 (NFS1 cysteine desulfurase): Cysteine desulfurase

Complex: LYRM4-NFS1 complex
Synonyms: ISD11-NFS1 complex
Functions: cytoplasm; Mo-molybdopterin cofactor biosynthetic process; iron-sulfur cluster assembly
